A drug group

Name of this drug group: Indanazoline
KEGG drug group DG01393

Members
* D08075  Indanazoline (INN)
* D08076  Indanazoline hydrochloride

Comment
* ATC code: R01AA15
